Relations of Homo sapiens GCNT2 in Comparative Toxicogenomics Database, through Pathway Commons
This database curates links between chemicals and genes. Its gene-to-gene pairs are inferred by rule, often only because both genes are linked to the same chemical, so the cited papers may not show a direct effect.

GCNT2 has its expression controlled by NOG [PMID 27188386].
GCNT2 is affected by (-)-epigallocatechin 3-gallate [PMID 22079256]; 17beta-estradiol [PMID 20823114]; 5-azacytidine [PMID 20823114]; CGP 52608 [PMID 28238834]; Resveratrol [PMID 23557933]; Silver [PMID 26014281]; Zinc deficiency [PMID 18593933]; all-trans-retinoic acid [PMID 16604517, 33167477]; arsenite(3-) [PMID 23974009]; benzo[a]pyrene [PMID 19770486, 20106945, 21632981, 21839799, 22228805, 27901495 and 1 more]; bortezomib [PMID 20977926]; bucladesine [PMID 20823114]; chromium(6+) [PMID 30690063]; copper(II) sulfate [PMID 19549813]; cyclosporin A [PMID 25562108]; cytarabine [PMID 21198554]; diazinon [PMID 22964155]; dorsomorphin [PMID 27188386]; doxorubicin [PMID 29803840]; ethyl methanesulfonate [PMID 23649840]; formaldehyde [PMID 20655997, 23649840]; medroxyprogesterone acetate [PMID 20823114]; methyl methanesulfonate [PMID 23649840]; nickel sulfate [PMID 22714537]; paracetamol [PMID 21420995, 29067470, 33387578].
GCNT2 is affected by potassium chromate [PMID 22079256, 22714537]; quercetin [PMID 21632981]; sunitinib [PMID 31533062]; temozolomide [PMID 31758290]; valproic acid [PMID 25979313]; vanadyl sulfate [PMID 16330358]; vorinostat [PMID 27188386].
GCNT2 is in a complex with RORA.